MNXR195888: R05845

Reaction: Dialdehyde = 4,21-Dehydrocorynantheine aldehyde + H2O
Mass and charge balanced.
Compounds:
- Dialdehyde (MNXM1369978; seedM:cpd08489), C21H25N2O4, charge 1, SMILES C=C[C@@H](C=O)[C@H](C[C@@H]1[NH2+]CCC2=C1NC1=CC=CC=C12)C(C=O)C(=O)OC
- 4,21-Dehydrocorynantheine aldehyde (MNXM1370790; seedM:cpd08490), C21H23N2O3, charge 1, SMILES C=C[C@H]1C=[N+]2CCC3=C(NC4=CC=CC=C43)[C@@H]2C[C@@H]1C(C=O)C(=O)OC
- H2O (WATER; mnx:WATER), H2O, charge 0, SMILES [H]O[H]

The same reaction in each source database:
- ModelSEED rxn04077 (R05845): Dialdehyde = H2O + 4,21-Dehydrocorynantheine aldehyde
